Pyridoxal 5'-phosphate biosynthesis in Clavibacter michiganensis subsp. michiganensis (strain NCPPB 382)

Class: Cofactor biosynthesis

Member: Pyridoxal 5'-phosphate synthase subunit PdxT, gene pdxT (CMM_1818), UniProt A5CS10, EC 4.3.3.6, 3.5.1.2
  aldehydo-D-ribose 5-phosphate + D-glyceraldehyde 3-phosphate + L-glutamine = pyridoxal 5'-phosphate + L-glutamate + phosphate + 3 H2O + H(+) [RHEA:31507]
  L-glutamine + H2O = L-glutamate + NH4(+) [RHEA:15889]
  Evidence for the pathway: by sequence model
